Cadherin signaling pathway (part 1 of 3)
Source: PANTHER, through Pathway Commons. Organism: Homo sapiens.
These relations were computed from reaction records, so a cited paper may support only one of the underlying steps.

Relations between its molecules:
CSNK2A2 changes the state of ACTA1, ACTA2, ACTB, ACTBL2, ACTC1, ACTG1, ACTG2, ACTR2; CTNNB1 [PMID 12027456, 12432063, 19141652, 21983960, 27251275, 38041178].
Each of CSNK2A3, CSNK2B changes the state of ACTA1, ACTA2, ACTB, ACTBL2, ACTC1, ACTG1, ACTG2, ACTR2, CTNNB1.
CTNND1 changes the state of ACTA1, ACTA2, ACTB, ACTBL2, ACTC1, ACTG1, ACTG2, ACTR2; CDH1 [PMID 15509650].
Each of CTNND2, ERBB3, ERBB4, FRK, PTPN1 changes the state of ACTA1, ACTA2, ACTB, ACTBL2, ACTC1, ACTG1, ACTG2, ACTR2.
EGFR changes the state of ACTA1, ACTA2, ACTB, ACTBL2, ACTC1, ACTG1, ACTG2; ACTR2 [PMID 7624799, 9113989, 9286278, 9514948, 9516481, 9830063 and 12 more]; CDH1 [PMID 7962096, 8081883, 14517306, 18316596, 31773452].
ERBB2 changes the state of ACTA1, ACTA2, ACTB, ACTBL2, ACTC1, ACTG1, ACTG2, ACTR2; CDH1 [PMID 31773452].
FER changes the state of ACTA1, ACTA2, ACTB, ACTBL2, ACTC1, ACTG1, ACTG2, ACTR2; CDH1 [PMID 12640114, 14517306, 19166962].
FYN changes the state of ACTA1, ACTA2, ACTB, ACTBL2, ACTC1, ACTG1, ACTG2, ACTR2; CDH1, CTNNB1 [PMID 9628900, 15872086, 17194753].
Each of FZD1, FZD2, WNT1, WNT8A, WNT8B changes the state of CTNNB1 [PMID 10421629, 17318175, 17529994, 17569865, 18339531, 19107203 and 4 more].
SRC changes the state of ACTA1, ACTA2, ACTB, ACTBL2, ACTC1, ACTG1, ACTG2, ACTR2; CDH1 [PMID 8081883, 9628900, 10593980, 11279024, 11836526, 12571228 and 14 more]; CTNNB1 [PMID 9628900, 10593980, 11279024, 11836526, 12571228, 12740122 and 27 more].
WNT3A changes the state of CTNNB1 [PMID 9312064, 9482734, 10023673, 10421629, 10488109, 10652270 and 15 more].
WNT7A changes the state of CTNNB1 [PMID 24999626].
Each of CSNK2A2, CSNK2A3, CSNK2B controls phosphorylation of CDH1, CDH10, CDH11, CDH12, CDH13, CDH15, CDH16, CDH17, CDH18, CDH19, CDH2, CDH20, CDH22, CDH23, CDH24, CDH3, CDH4, CDH5, CDH6, CDH7, CDH8, CDH9, CDHR1, CDHR2, CELSR1, CELSR2, CELSR3, DCHS1, FAT1, FAT2, FAT3, PCDH1, PCDH10, PCDH11X, PCDH11Y, PCDH12, PCDH15, PCDH18, PCDH19, PCDH20, PCDH7, PCDH8, PCDH9, PCDHA1, PCDHA10, PCDHA11, PCDHA12, PCDHA13, PCDHA2, PCDHA3, PCDHA4, PCDHA5, PCDHA6, PCDHA7, PCDHA8, PCDHA9, PCDHAC1, PCDHAC2, PCDHB1, PCDHB10, PCDHB11, PCDHB12, PCDHB13, PCDHB14, PCDHB15, PCDHB16, PCDHB2, PCDHB3, PCDHB4, PCDHB5, PCDHB6, PCDHB7, PCDHB8, PCDHGA1, PCDHGA10, PCDHGA11, PCDHGA12, PCDHGA2, PCDHGA3, PCDHGA5, PCDHGA6, PCDHGA7, PCDHGA8, PCDHGB1, PCDHGB2, PCDHGB4, PCDHGB6, PCDHGB7, PCDHGC3, PCDHGC4, PCDHGC5.
Each of CTNND1, CTNND2, ERBB3, ERBB4, FRK, FYN, PTPN1 controls phosphorylation of CDH1, CDH10, CDH11, CDH12, CDH13, CDH15, CDH16, CDH17, CDH18, CDH19, CDH2, CDH20, CDH22, CDH23, CDH24, CDH3, CDH4, CDH5, CDH6, CDH7, CDH8, CDH9, CDHR1, CDHR2, CELSR1, CELSR2, CELSR3, CTNNB1, DCHS1, FAT1, FAT2, FAT3, PCDH1, PCDH10, PCDH11X, PCDH11Y, PCDH12, PCDH15, PCDH18, PCDH19, PCDH20, PCDH7, PCDH8, PCDH9, PCDHA1, PCDHA10, PCDHA11, PCDHA12, PCDHA13, PCDHA2, PCDHA3, PCDHA4, PCDHA5, PCDHA6, PCDHA7, PCDHA8, PCDHA9, PCDHAC1, PCDHAC2, PCDHB1, PCDHB10, PCDHB11, PCDHB12, PCDHB13, PCDHB14, PCDHB15, PCDHB16, PCDHB2, PCDHB3, PCDHB4, PCDHB5, PCDHB6, PCDHB7, PCDHB8, PCDHGA1, PCDHGA10, PCDHGA11, PCDHGA12, PCDHGA2, PCDHGA3, PCDHGA5, PCDHGA6, PCDHGA7, PCDHGA8, PCDHGB1, PCDHGB2, PCDHGB4, PCDHGB6, PCDHGB7, PCDHGC3, PCDHGC4, PCDHGC5.
EGFR controls phosphorylation of CDH1, CDH10, CDH11, CDH12, CDH13, CDH15, CDH16, CDH17, CDH18, CDH19, CDH2, CDH20, CDH22, CDH23, CDH24, CDH3, CDH4, CDH5, CDH6, CDH7, CDH8, CDH9, CDHR1, CDHR2, CELSR1, CELSR2, CELSR3, DCHS1, FAT1, FAT2, FAT3, PCDH1, PCDH10, PCDH11X, PCDH11Y, PCDH12, PCDH15, PCDH18, PCDH19, PCDH20, PCDH7, PCDH8, PCDH9, PCDHA1, PCDHA10, PCDHA11, PCDHA12, PCDHA13, PCDHA2, PCDHA3, PCDHA4, PCDHA5, PCDHA6, PCDHA7, PCDHA8, PCDHA9, PCDHAC1, PCDHAC2, PCDHB1, PCDHB10, PCDHB11, PCDHB12, PCDHB13, PCDHB14, PCDHB15, PCDHB16, PCDHB2, PCDHB3, PCDHB4, PCDHB5, PCDHB6, PCDHB7, PCDHB8, PCDHGA1, PCDHGA10, PCDHGA11, PCDHGA12, PCDHGA2, PCDHGA3, PCDHGA5, PCDHGA6, PCDHGA7, PCDHGA8, PCDHGB1, PCDHGB2, PCDHGB4, PCDHGB6, PCDHGB7, PCDHGC3, PCDHGC4, PCDHGC5; CTNNB1 [PMID 7962096, 8081883, 12740122, 14517306, 15371335, 16952352 and 25 more].
ERBB2 controls phosphorylation of CDH1, CDH10, CDH11, CDH12, CDH13, CDH15, CDH16, CDH17, CDH18, CDH19, CDH2, CDH20, CDH22, CDH23, CDH24, CDH3, CDH4, CDH5, CDH6, CDH7, CDH8, CDH9, CDHR1, CDHR2, CELSR1, CELSR2, CELSR3, DCHS1, FAT1, FAT2, FAT3, PCDH1, PCDH10, PCDH11X, PCDH11Y, PCDH12, PCDH15, PCDH18, PCDH19, PCDH20, PCDH7, PCDH8, PCDH9, PCDHA1, PCDHA10, PCDHA11, PCDHA12, PCDHA13, PCDHA2, PCDHA3, PCDHA4, PCDHA5, PCDHA6, PCDHA7, PCDHA8, PCDHA9, PCDHAC1, PCDHAC2, PCDHB1, PCDHB10, PCDHB11, PCDHB12, PCDHB13, PCDHB14, PCDHB15, PCDHB16, PCDHB2, PCDHB3, PCDHB4, PCDHB5, PCDHB6, PCDHB7, PCDHB8, PCDHGA1, PCDHGA10, PCDHGA11, PCDHGA12, PCDHGA2, PCDHGA3, PCDHGA5, PCDHGA6, PCDHGA7, PCDHGA8, PCDHGB1, PCDHGB2, PCDHGB4, PCDHGB6, PCDHGB7, PCDHGC3, PCDHGC4, PCDHGC5; CTNNB1 [PMID 12740122, 14517306, 16952352, 17087658, 17318191, 19104148 and 13 more].
FER controls phosphorylation of CDH1, CDH10, CDH11, CDH12, CDH13, CDH15, CDH16, CDH17, CDH18, CDH19, CDH2, CDH20, CDH22, CDH23, CDH24, CDH3, CDH4, CDH5, CDH6, CDH7, CDH8, CDH9, CDHR1, CDHR2, CELSR1, CELSR2, CELSR3, DCHS1, FAT1, FAT2, FAT3, PCDH1, PCDH10, PCDH11X, PCDH11Y, PCDH12, PCDH15, PCDH18, PCDH19, PCDH20, PCDH7, PCDH8, PCDH9, PCDHA1, PCDHA10, PCDHA11, PCDHA12, PCDHA13, PCDHA2, PCDHA3, PCDHA4, PCDHA5, PCDHA6, PCDHA7, PCDHA8, PCDHA9, PCDHAC1, PCDHAC2, PCDHB1, PCDHB10, PCDHB11, PCDHB12, PCDHB13, PCDHB14, PCDHB15, PCDHB16, PCDHB2, PCDHB3, PCDHB4, PCDHB5, PCDHB6, PCDHB7, PCDHB8, PCDHGA1, PCDHGA10, PCDHGA11, PCDHGA12, PCDHGA2, PCDHGA3, PCDHGA5, PCDHGA6, PCDHGA7, PCDHGA8, PCDHGB1, PCDHGB2, PCDHGB4, PCDHGB6, PCDHGB7, PCDHGC3, PCDHGC4, PCDHGC5; CTNNB1 [PMID 12640114, 14517306, 19166962].
Each of FSTL1, FZD1, FZD10, FZD2, FZD3, FZD4, FZD6, FZD7, FZD8, FZD9, WNT1, WNT10A, WNT10B, WNT11, WNT16, WNT2, WNT2B, WNT3, WNT4, WNT5A, WNT5B, WNT6, WNT7A, WNT7B, WNT8A, WNT8B, WNT9A, WNT9B controls phosphorylation of CTNNB1.
Each of FZD5, WNT3A controls phosphorylation of CTNNB1 [PMID 9312064, 9482734, 10023673, 10488109, 12000790, 14966280].
LYN controls phosphorylation of FER [PMID 12192036].
SRC controls phosphorylation of CDH10, CDH11, CDH12, CDH13, CDH15, CDH16, CDH17, CDH18, CDH19, CDH20, CDH22, CDH23, CDH24, CDH3, CDH4, CDH6, CDH7, CDH8, CDH9, CDHR1, CDHR2, CELSR1, CELSR2, CELSR3, DCHS1, FAT1, FAT2, FAT3, PCDH1, PCDH10, PCDH11X, PCDH11Y, PCDH12, PCDH15, PCDH18, PCDH19, PCDH20, PCDH7, PCDH8, PCDH9, PCDHA1, PCDHA10, PCDHA11, PCDHA12, PCDHA13, PCDHA2, PCDHA3, PCDHA4, PCDHA5, PCDHA6, PCDHA7, PCDHA8, PCDHA9, PCDHAC1, PCDHAC2, PCDHB1, PCDHB10, PCDHB11, PCDHB12, PCDHB13, PCDHB14, PCDHB15, PCDHB16, PCDHB2, PCDHB3, PCDHB4, PCDHB5, PCDHB6, PCDHB7, PCDHB8, PCDHGA1, PCDHGA10, PCDHGA11, PCDHGA12, PCDHGA2, PCDHGA3, PCDHGA5, PCDHGA6, PCDHGA7, PCDHGA8, PCDHGB1, PCDHGB2, PCDHGB4, PCDHGB6, PCDHGB7, PCDHGC3, PCDHGC4, PCDHGC5; CDH1 [PMID 11836526, 15601859, 18180459, 18624796, 20736484, 21983960 and 5 more]; CDH2 [PMID 16371504, 28163245]; CDH5 [PMID 16027153, 16909109, 18083107, 20190765, 21037229, 21123455 and 18 more]; CTNNB1 [PMID 10593980, 11279024, 11836526, 12571228, 12740122, 14517306 and 23 more].
YES1 controls phosphorylation of FER.
Found in complexes with one another: CDH1, CTNNB1, CTNND1 [PMID 11113628, 14718571, 16038619, 16184169, 25466890, 26701804].
Found in complexes with one another: CDH10, CTNNB1, CTNND2.
Found in complexes with one another: ACTA1, CDH11, CTNNB1 [PMID 25466890].
Found in complexes with one another: ACTA2, CDH12, CTNNB1.
Found in complexes with one another: ACTB, CDH13, CTNNB1.
Found in complexes with one another: ACTBL2, CDH15, CTNNB1.
Found in complexes with one another: ACTC1, CDH16, CTNNB1.
Found in complexes with one another: ACTG1, CDH17, CTNNB1.
Found in complexes with one another: ACTG2, CDH18, CTNNB1.
Found in complexes with one another: ACTR2, CDH19, CTNNB1.
Found in complexes with one another: ACTA1, CDH2, CTNNB1 [PMID 15908431].
Found in complexes with one another: ACTA1, CDH20, CTNNB1.
Found in complexes with one another: ACTA1, CDH22, CTNNB1.
Found in complexes with one another: ACTA1, CDH23, CTNNB1.
Found in complexes with one another: ACTA1, CDH24, CTNNB1.
Found in complexes with one another: ACTA1, CDH3, CTNNB1.
Found in complexes with one another: ACTA1, CDH4, CTNNB1.
Found in complexes with one another: ACTA1, CDH5, CTNNB1 [PMID 17057644, 18662404].
Found in complexes with one another: ACTA1, CDH6, CTNNB1.
Found in complexes with one another: ACTA1, CDH7, CTNNB1.
Found in complexes with one another: ACTA1, CDH8, CTNNB1.
Found in complexes with one another: ACTA1, CDH9, CTNNB1.
Found in complexes with one another: ACTA1, CDHR1, CTNNB1.
Found in complexes with one another: ACTA1, CDHR2, CTNNB1.
Found in complexes with one another: ACTA1, CELSR1, CTNNB1.
Found in complexes with one another: ACTA1, CELSR2, CTNNB1.
Found in complexes with one another: ACTA1, CELSR3, CTNNB1.
Found in complexes with one another: ACTA1, CTNNB1, DCHS1.
Found in complexes with one another: ACTA1, CTNNB1, FAT1.
Found in complexes with one another: ACTA1, CTNNB1, FAT2.
Found in complexes with one another: ACTA1, CTNNB1, FAT3.
Found in complexes with one another: ACTA1, CTNNB1, PCDH1.
Found in complexes with one another: ACTA1, CTNNB1, PCDH10.
Found in complexes with one another: ACTA1, CTNNB1, PCDH11X.
Found in complexes with one another: ACTA1, CTNNB1, PCDH11Y.
Found in complexes with one another: ACTA1, CTNNB1, PCDH12.
Found in complexes with one another: ACTA1, CTNNB1, PCDH15.
Found in complexes with one another: ACTA1, CTNNB1, PCDH18.
Found in complexes with one another: ACTA1, CTNNB1, PCDH19.
Found in complexes with one another: ACTA1, CTNNB1, PCDH20.
Found in complexes with one another: ACTA1, CTNNB1, PCDH7.
Found in complexes with one another: ACTA1, CTNNB1, PCDH8.
Found in complexes with one another: ACTA1, CTNNB1, PCDH9.
Found in complexes with one another: ACTA1, CTNNB1, PCDHA1.
Found in complexes with one another: ACTA1, CTNNB1, PCDHA10.
Found in complexes with one another: ACTA1, CTNNB1, PCDHA11.
Found in complexes with one another: ACTA1, CTNNB1, PCDHA12.
Found in complexes with one another: ACTA1, CTNNB1, PCDHA13.
Found in complexes with one another: ACTA1, CTNNB1, PCDHA2.
Found in complexes with one another: ACTA1, CTNNB1, PCDHA3.
Found in complexes with one another: ACTA1, CTNNB1, PCDHA4.
Found in complexes with one another: ACTA1, CTNNB1, PCDHA5.
Found in complexes with one another: ACTA1, CTNNB1, PCDHA6.
Found in complexes with one another: ACTA1, CTNNB1, PCDHA7.
Found in complexes with one another: ACTA1, CTNNB1, PCDHA8.
Found in complexes with one another: ACTA1, CTNNB1, PCDHA9.
Found in complexes with one another: ACTA1, CTNNB1, PCDHAC1.
Found in complexes with one another: ACTA1, CTNNB1, PCDHAC2.
Found in complexes with one another: ACTA1, CTNNB1, PCDHB1.
Found in complexes with one another: ACTA1, CTNNB1, PCDHB10.
Found in complexes with one another: ACTA1, CTNNB1, PCDHB11.
Found in complexes with one another: ACTA1, CTNNB1, PCDHB12.
Found in complexes with one another: ACTA1, CTNNB1, PCDHB13.
Found in complexes with one another: ACTA1, CTNNB1, PCDHB14.
Found in complexes with one another: ACTA1, CTNNB1, PCDHB15.
Found in complexes with one another: ACTA1, CTNNB1, PCDHB16.
Found in complexes with one another: ACTA1, CTNNB1, PCDHB2.
Found in complexes with one another: ACTA1, CTNNB1, PCDHB3.
Found in complexes with one another: ACTA1, CTNNB1, PCDHB4.
Found in complexes with one another: ACTA1, CTNNB1, PCDHB5.
Found in complexes with one another: ACTA1, CTNNB1, PCDHB6.
Found in complexes with one another: ACTA1, CTNNB1, PCDHB7.
Found in complexes with one another: ACTA1, CTNNB1, PCDHB8.
Found in complexes with one another: ACTA1, CTNNB1, PCDHGA1.
Found in complexes with one another: ACTA1, CTNNB1, PCDHGA10.
Found in complexes with one another: ACTA1, CTNNB1, PCDHGA11.
Found in complexes with one another: ACTA1, CTNNB1, PCDHGA12.
Found in complexes with one another: ACTA1, CTNNB1, PCDHGA2.
Found in complexes with one another: ACTA1, CTNNB1, PCDHGA3.
Found in complexes with one another: ACTA1, CTNNB1, PCDHGA5.
Found in complexes with one another: ACTA1, CTNNB1, PCDHGA6.
Found in complexes with one another: ACTA1, CTNNB1, PCDHGA7.
Found in complexes with one another: ACTA1, CTNNB1, PCDHGA8.
Found in complexes with one another: ACTA1, CTNNB1, PCDHGB1.
Found in complexes with one another: ACTA1, CTNNB1, PCDHGB2.
Found in complexes with one another: ACTA1, CTNNB1, PCDHGB4.
Found in complexes with one another: ACTA1, CTNNB1, PCDHGB6.
Found in complexes with one another: ACTA1, CTNNB1, PCDHGB7.
Found in complexes with one another: ACTA1, CTNNB1, PCDHGC3.
Found in complexes with one another: ACTA1, CTNNB1, PCDHGC4.
Found in complexes with one another: ACTA1, CTNNB1, PCDHGC5.
Found in complexes with one another: CTNNB1, CTNND1, PTPN1.
Found in complexes with one another: CTNNB1, LEF1 [PMID 11212302, 11751639, 14681455, 17113388, 19136966, 21075118 and 1 more].
Found in complexes with one another: CTNNB1, TCF7L1.
Found in complexes with one another: CTNNB1, TCF7L2 [PMID 17072303, 22699938].
Found in complexes with one another: CDH10, CTNND1.
Found in complexes with one another: CDH11, CTNND1 [PMID 25466890].
Found in complexes with one another: CDH12, CTNND1.
Found in complexes with one another: CDH13, CTNND1.
Found in complexes with one another: CDH15, CTNND1.
Found in complexes with one another: CDH16, CTNND1.
Found in complexes with one another: CDH17, CTNND1.
Found in complexes with one another: CDH18, CTNND1.
Found in complexes with one another: CDH19, CTNND1.
Found in complexes with one another: CDH2, CTNND1.
Found in complexes with one another: CDH20, CTNND1.
Found in complexes with one another: CDH22, CTNND1.
Found in complexes with one another: CDH23, CTNND1.
Found in complexes with one another: CDH24, CTNND1.
Found in complexes with one another: CDH3, CTNND1.
Found in complexes with one another: CDH4, CTNND1.
Found in complexes with one another: CDH5, CTNND1.
Found in complexes with one another: CDH6, CTNND1.
Found in complexes with one another: CDH7, CTNND1.
Found in complexes with one another: CDH8, CTNND1.
Found in complexes with one another: CDH9, CTNND1.
Found in complexes with one another: CDHR1, CTNND1.
Found in complexes with one another: CDHR2, CTNND1.
Found in complexes with one another: CELSR1, CTNND1.
Found in complexes with one another: CELSR2, CTNND1.
Found in complexes with one another: CELSR3, CTNND1.
Found in complexes with one another: CTNND1, DCHS1.
Found in complexes with one another: CTNND1, FAT1.
Found in complexes with one another: CTNND1, FAT2.
Found in complexes with one another: CTNND1, FAT3.
Found in complexes with one another: CTNND1, PCDH1.
Found in complexes with one another: CTNND1, PCDH10.
Found in complexes with one another: CTNND1, PCDH11X.
Found in complexes with one another: CTNND1, PCDH11Y.
Found in complexes with one another: CTNND1, PCDH12.
Found in complexes with one another: CTNND1, PCDH15.
Found in complexes with one another: CTNND1, PCDH18.
Found in complexes with one another: CTNND1, PCDH19.
Found in complexes with one another: CTNND1, PCDH20.
Found in complexes with one another: CTNND1, PCDH7.
Found in complexes with one another: CTNND1, PCDH8.
Found in complexes with one another: CTNND1, PCDH9.
Found in complexes with one another: CTNND1, PCDHA1.
Found in complexes with one another: CTNND1, PCDHA10.
Found in complexes with one another: CTNND1, PCDHA11.
Found in complexes with one another: CTNND1, PCDHA12.
Found in complexes with one another: CTNND1, PCDHA13.
Found in complexes with one another: CTNND1, PCDHA2.
Found in complexes with one another: CTNND1, PCDHA3.
Found in complexes with one another: CTNND1, PCDHA4.
Found in complexes with one another: CTNND1, PCDHA5.
Found in complexes with one another: CTNND1, PCDHA6.
Found in complexes with one another: CTNND1, PCDHA7.
Found in complexes with one another: CTNND1, PCDHA8.
Found in complexes with one another: CTNND1, PCDHA9.
Found in complexes with one another: CTNND1, PCDHAC1.
Found in complexes with one another: CTNND1, PCDHAC2.
Found in complexes with one another: CTNND1, PCDHB1.
Found in complexes with one another: CTNND1, PCDHB10.
Found in complexes with one another: CTNND1, PCDHB11.
Found in complexes with one another: CTNND1, PCDHB12.
Found in complexes with one another: CTNND1, PCDHB13.
Found in complexes with one another: CTNND1, PCDHB14.
Found in complexes with one another: CTNND1, PCDHB15.
Found in complexes with one another: CTNND1, PCDHB16.
Found in complexes with one another: CTNND1, PCDHB2.
Found in complexes with one another: CTNND1, PCDHB3.
Found in complexes with one another: CTNND1, PCDHB4.
Found in complexes with one another: CTNND1, PCDHB5.
Found in complexes with one another: CTNND1, PCDHB6.
Found in complexes with one another: CTNND1, PCDHB7.
Found in complexes with one another: CTNND1, PCDHB8.
Found in complexes with one another: CTNND1, PCDHGA1.
Found in complexes with one another: CTNND1, PCDHGA10.
Found in complexes with one another: CTNND1, PCDHGA11.
Found in complexes with one another: CTNND1, PCDHGA12.
Found in complexes with one another: CTNND1, PCDHGA2.
Found in complexes with one another: CTNND1, PCDHGA3.
Found in complexes with one another: CTNND1, PCDHGA5.
Found in complexes with one another: CTNND1, PCDHGA6.
Found in complexes with one another: CTNND1, PCDHGA7.
Found in complexes with one another: CTNND1, PCDHGA8.
Found in complexes with one another: CTNND1, PCDHGB1.
Found in complexes with one another: CTNND1, PCDHGB2.
Found in complexes with one another: CTNND1, PCDHGB4.
Found in complexes with one another: CTNND1, PCDHGB6.
Found in complexes with one another: CTNND1, PCDHGB7.
Found in complexes with one another: CTNND1, PCDHGC3.
Found in complexes with one another: CTNND1, PCDHGC4.
Found in complexes with one another: CTNND1, PCDHGC5.
Found in complexes with one another: CDH1, CTNND2.
Found in complexes with one another: CDH11, CTNND2.
Found in complexes with one another: CDH12, CTNND2.
Found in complexes with one another: CDH13, CTNND2.
Found in complexes with one another: CDH15, CTNND2.
Found in complexes with one another: CDH16, CTNND2.
Found in complexes with one another: CDH17, CTNND2.
Found in complexes with one another: CDH18, CTNND2.
Found in complexes with one another: CDH19, CTNND2.
Found in complexes with one another: CDH2, CTNND2.
Found in complexes with one another: CDH20, CTNND2.
Found in complexes with one another: CDH22, CTNND2.
Found in complexes with one another: CDH23, CTNND2.
Found in complexes with one another: CDH24, CTNND2.
Found in complexes with one another: CDH3, CTNND2.
Found in complexes with one another: CDH4, CTNND2.
Found in complexes with one another: CDH5, CTNND2.
Found in complexes with one another: CDH6, CTNND2.
Found in complexes with one another: CDH7, CTNND2.
Found in complexes with one another: CDH8, CTNND2.
Found in complexes with one another: CDH9, CTNND2.
Found in complexes with one another: CDHR1, CTNND2.
Found in complexes with one another: CDHR2, CTNND2.
Found in complexes with one another: CELSR1, CTNND2.
Found in complexes with one another: CELSR2, CTNND2.
Found in complexes with one another: CELSR3, CTNND2.
Found in complexes with one another: CTNND2, DCHS1.
Found in complexes with one another: CTNND2, FAT1.
Found in complexes with one another: CTNND2, FAT2.
Found in complexes with one another: CTNND2, FAT3.
Found in complexes with one another: CTNND2, PCDH1.
Found in complexes with one another: CTNND2, PCDH10.
Found in complexes with one another: CTNND2, PCDH11X.
Found in complexes with one another: CTNND2, PCDH11Y.
Found in complexes with one another: CTNND2, PCDH12.
Found in complexes with one another: CTNND2, PCDH15.
Found in complexes with one another: CTNND2, PCDH18.
Found in complexes with one another: CTNND2, PCDH19.
Found in complexes with one another: CTNND2, PCDH20.
Found in complexes with one another: CTNND2, PCDH7.
Found in complexes with one another: CTNND2, PCDH8.
Found in complexes with one another: CTNND2, PCDH9.
Found in complexes with one another: CTNND2, PCDHA1.
Found in complexes with one another: CTNND2, PCDHA10.
Found in complexes with one another: CTNND2, PCDHA11.
Found in complexes with one another: CTNND2, PCDHA12.
Found in complexes with one another: CTNND2, PCDHA13.
Found in complexes with one another: CTNND2, PCDHA2.
Found in complexes with one another: CTNND2, PCDHA3.
Found in complexes with one another: CTNND2, PCDHA4.
Found in complexes with one another: CTNND2, PCDHA5.
Found in complexes with one another: CTNND2, PCDHA6.
Found in complexes with one another: CTNND2, PCDHA7.
Found in complexes with one another: CTNND2, PCDHA8.
Found in complexes with one another: CTNND2, PCDHA9.
Found in complexes with one another: CTNND2, PCDHAC1.
Found in complexes with one another: CTNND2, PCDHAC2.
Found in complexes with one another: CTNND2, PCDHB1.
Found in complexes with one another: CTNND2, PCDHB10.
Found in complexes with one another: CTNND2, PCDHB11.
Found in complexes with one another: CTNND2, PCDHB12.
Found in complexes with one another: CTNND2, PCDHB13.
Found in complexes with one another: CTNND2, PCDHB14.
Found in complexes with one another: CTNND2, PCDHB15.
Found in complexes with one another: CTNND2, PCDHB16.
Found in complexes with one another: CTNND2, PCDHB2.
Found in complexes with one another: CTNND2, PCDHB3.
Found in complexes with one another: CTNND2, PCDHB4.
Found in complexes with one another: CTNND2, PCDHB5.
Found in complexes with one another: CTNND2, PCDHB6.
Found in complexes with one another: CTNND2, PCDHB7.
Found in complexes with one another: CTNND2, PCDHB8.
Found in complexes with one another: CTNND2, PCDHGA1.
Found in complexes with one another: CTNND2, PCDHGA10.
Found in complexes with one another: CTNND2, PCDHGA11.
Found in complexes with one another: CTNND2, PCDHGA12.
Found in complexes with one another: CTNND2, PCDHGA2.
Found in complexes with one another: CTNND2, PCDHGA3.
Found in complexes with one another: CTNND2, PCDHGA5.
Found in complexes with one another: CTNND2, PCDHGA6.
Found in complexes with one another: CTNND2, PCDHGA7.
Found in complexes with one another: CTNND2, PCDHGA8.
Found in complexes with one another: CTNND2, PCDHGB1.
Found in complexes with one another: CTNND2, PCDHGB2.
Found in complexes with one another: CTNND2, PCDHGB4.
Found in complexes with one another: CTNND2, PCDHGB6.
Found in complexes with one another: CTNND2, PCDHGB7.
Found in complexes with one another: CTNND2, PCDHGC3.
Found in complexes with one another: CTNND2, PCDHGC4.
Found in complexes with one another: CTNND2, PCDHGC5.
Found in complexes with one another: CTNND2, PTPN1.
Found in complexes with one another: ACTA1, CDH1.
Found in complexes with one another: ACTA1, CDH10.
Found in complexes with one another: ACTA1, CDH12.
Found in complexes with one another: ACTA1, CDH13.
Found in complexes with one another: ACTA1, CDH15.
Found in complexes with one another: ACTA1, CDH16.
Found in complexes with one another: ACTA1, CDH17.

Genes (149): ACTA1, ACTA2, ACTB, ACTBL2, ACTC1, ACTG1, ACTG2, ACTR2, CDH1, CDH10, CDH11, CDH12, CDH13, CDH15, CDH16, CDH17, CDH18, CDH19, CDH2, CDH20, CDH22, CDH23, CDH24, CDH3, CDH4, CDH5, CDH6, CDH7, CDH8, CDH9, CDHR1, CDHR2, CELSR1, CELSR2, CELSR3, CSNK2A2, CSNK2A3, CSNK2B, CTNNB1, CTNND1, CTNND2, DCHS1, EGFR, ERBB2, ERBB3, ERBB4, FAT1, FAT2, FAT3, FER, FRK, FSTL1, FYN, FZD1, FZD10, FZD2, FZD3, FZD4, FZD5, FZD6, FZD7, FZD8, FZD9, LEF1, LYN, PCDH1, PCDH10, PCDH11X, PCDH11Y, PCDH12, PCDH15, PCDH18, PCDH19, PCDH20, PCDH7, PCDH8, PCDH9, PCDHA1, PCDHA10, PCDHA11, PCDHA12, PCDHA13, PCDHA2, PCDHA3, PCDHA4, PCDHA5, PCDHA6, PCDHA7, PCDHA8, PCDHA9, PCDHAC1, PCDHAC2, PCDHB1, PCDHB10, PCDHB11, PCDHB12, PCDHB13, PCDHB14, PCDHB15, PCDHB16, PCDHB2, PCDHB3, PCDHB4, PCDHB5, PCDHB6, PCDHB7, PCDHB8, PCDHGA1, PCDHGA10, PCDHGA11, PCDHGA12, PCDHGA2, PCDHGA3, PCDHGA5, PCDHGA6, PCDHGA7, PCDHGA8, PCDHGB1, PCDHGB2, PCDHGB4, PCDHGB6, PCDHGB7, PCDHGC3, PCDHGC4, PCDHGC5, PTPN1, SRC, TCF7L1, TCF7L2, WNT1, WNT10A, WNT10B, WNT11, WNT16, WNT2, WNT2B, WNT3, WNT3A, WNT4, WNT5A, WNT5B, WNT6, WNT7A, WNT7B, WNT8A, WNT8B, WNT9A, WNT9B, YES1